Curated chemical-gene interactions, Comparative Toxicogenomics Database (part 7 of 24)
Organism: Homo sapiens

- [NOG protein co-treated with the compound co-treated with dorsomorphin co-treated with 4-(5-benzo(1,3)dioxol-5-yl-4-pyridin-2-yl-1H-imidazol-2-yl)benzamide] results in decreased expression of DOCK7 mRNA (PMID 27188386)
- [NOG protein co-treated with the compound co-treated with dorsomorphin co-treated with 4-(5-benzo(1,3)dioxol-5-yl-4-pyridin-2-yl-1H-imidazol-2-yl)benzamide] results in increased expression of DOCK8 mRNA (PMID 27188386)
- [NOG protein co-treated with the compound co-treated with dorsomorphin co-treated with 4-(5-benzo(1,3)dioxol-5-yl-4-pyridin-2-yl-1H-imidazol-2-yl)benzamide] results in increased expression of DOCK9 mRNA (PMID 27188386)
- [NOG protein co-treated with the compound co-treated with dorsomorphin co-treated with 4-(5-benzo(1,3)dioxol-5-yl-4-pyridin-2-yl-1H-imidazol-2-yl)benzamide] results in decreased expression of DORIP1 mRNA (PMID 27188386)
- [NOG protein co-treated with the compound co-treated with dorsomorphin co-treated with 4-(5-benzo(1,3)dioxol-5-yl-4-pyridin-2-yl-1H-imidazol-2-yl)benzamide] results in decreased expression of DPH5 mRNA (PMID 27188386)
- [NOG protein co-treated with the compound co-treated with dorsomorphin co-treated with 4-(5-benzo(1,3)dioxol-5-yl-4-pyridin-2-yl-1H-imidazol-2-yl)benzamide] results in decreased expression of DPH6 mRNA (PMID 27188386)
- [NOG protein co-treated with the compound co-treated with dorsomorphin co-treated with 4-(5-benzo(1,3)dioxol-5-yl-4-pyridin-2-yl-1H-imidazol-2-yl)benzamide] results in decreased expression of DPPA4 mRNA (PMID 27188386)
- [NOG protein co-treated with the compound co-treated with dorsomorphin co-treated with 4-(5-benzo(1,3)dioxol-5-yl-4-pyridin-2-yl-1H-imidazol-2-yl)benzamide] results in decreased expression of DPY19L2P2 mRNA (PMID 27188386)
- [NOG protein co-treated with the compound co-treated with dorsomorphin co-treated with 4-(5-benzo(1,3)dioxol-5-yl-4-pyridin-2-yl-1H-imidazol-2-yl)benzamide] results in increased expression of DPYD mRNA (PMID 27188386)
- [NOG protein co-treated with the compound co-treated with dorsomorphin co-treated with 4-(5-benzo(1,3)dioxol-5-yl-4-pyridin-2-yl-1H-imidazol-2-yl)benzamide] results in decreased expression of DPYSL3 mRNA (PMID 27188386)
- [NOG protein co-treated with the compound co-treated with dorsomorphin co-treated with 4-(5-benzo(1,3)dioxol-5-yl-4-pyridin-2-yl-1H-imidazol-2-yl)benzamide] results in decreased expression of DPYSL5 mRNA (PMID 27188386)
- [NOG protein co-treated with the compound co-treated with dorsomorphin co-treated with 4-(5-benzo(1,3)dioxol-5-yl-4-pyridin-2-yl-1H-imidazol-2-yl)benzamide] results in increased expression of DRAM1 mRNA (PMID 27188386)
- [NOG protein co-treated with the compound co-treated with dorsomorphin co-treated with 4-(5-benzo(1,3)dioxol-5-yl-4-pyridin-2-yl-1H-imidazol-2-yl)benzamide] results in decreased expression of DRAXIN mRNA (PMID 27188386)
- [NOG protein co-treated with the compound co-treated with dorsomorphin co-treated with 4-(5-benzo(1,3)dioxol-5-yl-4-pyridin-2-yl-1H-imidazol-2-yl)benzamide] results in decreased expression of DRD4 mRNA (PMID 27188386)
- [NOG protein co-treated with the compound co-treated with dorsomorphin co-treated with 4-(5-benzo(1,3)dioxol-5-yl-4-pyridin-2-yl-1H-imidazol-2-yl)benzamide] results in increased expression of DSC2 mRNA (PMID 27188386)
- [NOG protein co-treated with the compound co-treated with dorsomorphin co-treated with 4-(5-benzo(1,3)dioxol-5-yl-4-pyridin-2-yl-1H-imidazol-2-yl)benzamide] results in increased expression of DSEL mRNA (PMID 27188386)
- [NOG protein co-treated with the compound co-treated with dorsomorphin co-treated with 4-(5-benzo(1,3)dioxol-5-yl-4-pyridin-2-yl-1H-imidazol-2-yl)benzamide] results in increased expression of DSP mRNA (PMID 27188386)
- [NOG protein co-treated with the compound co-treated with dorsomorphin co-treated with 4-(5-benzo(1,3)dioxol-5-yl-4-pyridin-2-yl-1H-imidazol-2-yl)benzamide] results in increased expression of DST mRNA (PMID 27188386)
- [NOG protein co-treated with the compound co-treated with dorsomorphin co-treated with 4-(5-benzo(1,3)dioxol-5-yl-4-pyridin-2-yl-1H-imidazol-2-yl)benzamide] results in decreased expression of DSTYK mRNA (PMID 27188386)
- [NOG protein co-treated with the compound co-treated with dorsomorphin co-treated with 4-(5-benzo(1,3)dioxol-5-yl-4-pyridin-2-yl-1H-imidazol-2-yl)benzamide] results in decreased expression of DTL mRNA (PMID 27188386)
- [NOG protein co-treated with the compound co-treated with dorsomorphin co-treated with 4-(5-benzo(1,3)dioxol-5-yl-4-pyridin-2-yl-1H-imidazol-2-yl)benzamide] results in increased expression of DTNA mRNA (PMID 27188386)
- [NOG protein co-treated with the compound co-treated with dorsomorphin co-treated with 4-(5-benzo(1,3)dioxol-5-yl-4-pyridin-2-yl-1H-imidazol-2-yl)benzamide] results in increased expression of DTWD1 mRNA (PMID 27188386)
- [NOG protein co-treated with the compound co-treated with dorsomorphin co-treated with 4-(5-benzo(1,3)dioxol-5-yl-4-pyridin-2-yl-1H-imidazol-2-yl)benzamide] results in decreased expression of DTX1 mRNA (PMID 27188386)
- [NOG protein co-treated with the compound co-treated with dorsomorphin co-treated with 4-(5-benzo(1,3)dioxol-5-yl-4-pyridin-2-yl-1H-imidazol-2-yl)benzamide] results in increased expression of DUBR mRNA (PMID 27188386)
- [NOG protein co-treated with the compound co-treated with dorsomorphin co-treated with 4-(5-benzo(1,3)dioxol-5-yl-4-pyridin-2-yl-1H-imidazol-2-yl)benzamide] results in increased expression of DUOX2 mRNA (PMID 27188386)
- [NOG protein co-treated with the compound co-treated with dorsomorphin co-treated with 4-(5-benzo(1,3)dioxol-5-yl-4-pyridin-2-yl-1H-imidazol-2-yl)benzamide] results in increased expression of DUSP1 mRNA (PMID 27188386)
- [NOG protein co-treated with the compound co-treated with dorsomorphin co-treated with 4-(5-benzo(1,3)dioxol-5-yl-4-pyridin-2-yl-1H-imidazol-2-yl)benzamide] results in increased expression of DUSP10 mRNA (PMID 27188386)
- [NOG protein co-treated with the compound co-treated with dorsomorphin co-treated with 4-(5-benzo(1,3)dioxol-5-yl-4-pyridin-2-yl-1H-imidazol-2-yl)benzamide] results in increased expression of DUSP14 mRNA (PMID 27188386)
- [NOG protein co-treated with the compound co-treated with dorsomorphin co-treated with 4-(5-benzo(1,3)dioxol-5-yl-4-pyridin-2-yl-1H-imidazol-2-yl)benzamide] results in increased expression of DUSP3 mRNA (PMID 27188386)
- [NOG protein co-treated with the compound co-treated with dorsomorphin co-treated with 4-(5-benzo(1,3)dioxol-5-yl-4-pyridin-2-yl-1H-imidazol-2-yl)benzamide] results in increased expression of DUSP5 mRNA (PMID 27188386)
- [NOG protein co-treated with the compound co-treated with dorsomorphin co-treated with 4-(5-benzo(1,3)dioxol-5-yl-4-pyridin-2-yl-1H-imidazol-2-yl)benzamide] results in increased expression of DUSP6 mRNA (PMID 27188386)
- [NOG protein co-treated with the compound co-treated with dorsomorphin co-treated with 4-(5-benzo(1,3)dioxol-5-yl-4-pyridin-2-yl-1H-imidazol-2-yl)benzamide] results in increased expression of DUSP8 mRNA (PMID 27188386)
- [NOG protein co-treated with the compound co-treated with dorsomorphin co-treated with 4-(5-benzo(1,3)dioxol-5-yl-4-pyridin-2-yl-1H-imidazol-2-yl)benzamide] results in decreased expression of DYDC2 mRNA (PMID 27188386)
- [NOG protein co-treated with the compound co-treated with dorsomorphin co-treated with 4-(5-benzo(1,3)dioxol-5-yl-4-pyridin-2-yl-1H-imidazol-2-yl)benzamide] results in increased expression of DYNC1H1 mRNA (PMID 27188386)
- [NOG protein co-treated with the compound co-treated with dorsomorphin co-treated with 4-(5-benzo(1,3)dioxol-5-yl-4-pyridin-2-yl-1H-imidazol-2-yl)benzamide] results in increased expression of DYNLT3 mRNA (PMID 27188386)
- [NOG protein co-treated with the compound co-treated with dorsomorphin co-treated with 4-(5-benzo(1,3)dioxol-5-yl-4-pyridin-2-yl-1H-imidazol-2-yl)benzamide] results in decreased expression of E2F2 mRNA (PMID 27188386)
- [NOG protein co-treated with the compound co-treated with dorsomorphin co-treated with 4-(5-benzo(1,3)dioxol-5-yl-4-pyridin-2-yl-1H-imidazol-2-yl)benzamide] results in increased expression of EBI3 mRNA (PMID 27188386)
- [NOG protein co-treated with the compound co-treated with dorsomorphin co-treated with 4-(5-benzo(1,3)dioxol-5-yl-4-pyridin-2-yl-1H-imidazol-2-yl)benzamide] results in increased expression of ECE1 mRNA (PMID 27188386)
- [NOG protein co-treated with the compound co-treated with dorsomorphin co-treated with 4-(5-benzo(1,3)dioxol-5-yl-4-pyridin-2-yl-1H-imidazol-2-yl)benzamide] results in decreased expression of ECHDC2 mRNA (PMID 27188386)
- [NOG protein co-treated with the compound co-treated with dorsomorphin co-treated with 4-(5-benzo(1,3)dioxol-5-yl-4-pyridin-2-yl-1H-imidazol-2-yl)benzamide] results in decreased expression of ECHDC3 mRNA (PMID 27188386)
- [NOG protein co-treated with the compound co-treated with dorsomorphin co-treated with 4-(5-benzo(1,3)dioxol-5-yl-4-pyridin-2-yl-1H-imidazol-2-yl)benzamide] results in decreased expression of ECPAS mRNA (PMID 27188386)
- [NOG protein co-treated with the compound co-treated with dorsomorphin co-treated with 4-(5-benzo(1,3)dioxol-5-yl-4-pyridin-2-yl-1H-imidazol-2-yl)benzamide] results in increased expression of EDIL3 mRNA (PMID 27188386)
- [NOG protein co-treated with the compound co-treated with dorsomorphin co-treated with 4-(5-benzo(1,3)dioxol-5-yl-4-pyridin-2-yl-1H-imidazol-2-yl)benzamide] results in increased expression of EDN1 mRNA (PMID 27188386)
- [NOG protein co-treated with the compound co-treated with dorsomorphin co-treated with 4-(5-benzo(1,3)dioxol-5-yl-4-pyridin-2-yl-1H-imidazol-2-yl)benzamide] results in increased expression of EDNRA mRNA (PMID 27188386)
- [NOG protein co-treated with the compound co-treated with dorsomorphin co-treated with 4-(5-benzo(1,3)dioxol-5-yl-4-pyridin-2-yl-1H-imidazol-2-yl)benzamide] results in increased expression of EDNRB mRNA (PMID 27188386)
- [NOG protein co-treated with the compound co-treated with dorsomorphin co-treated with 4-(5-benzo(1,3)dioxol-5-yl-4-pyridin-2-yl-1H-imidazol-2-yl)benzamide] results in decreased expression of EEF1AKMT2 mRNA (PMID 27188386)
- [NOG protein co-treated with the compound co-treated with dorsomorphin co-treated with 4-(5-benzo(1,3)dioxol-5-yl-4-pyridin-2-yl-1H-imidazol-2-yl)benzamide] results in increased expression of EFCAB14 mRNA (PMID 27188386)
- [NOG protein co-treated with the compound co-treated with dorsomorphin co-treated with 4-(5-benzo(1,3)dioxol-5-yl-4-pyridin-2-yl-1H-imidazol-2-yl)benzamide] results in increased expression of EFEMP1 mRNA (PMID 27188386)
- [NOG protein co-treated with the compound co-treated with dorsomorphin co-treated with 4-(5-benzo(1,3)dioxol-5-yl-4-pyridin-2-yl-1H-imidazol-2-yl)benzamide] results in decreased expression of EFHC2 mRNA (PMID 27188386)
- [NOG protein co-treated with the compound co-treated with dorsomorphin co-treated with 4-(5-benzo(1,3)dioxol-5-yl-4-pyridin-2-yl-1H-imidazol-2-yl)benzamide] results in increased expression of EFNA1 mRNA (PMID 27188386)
- [NOG protein co-treated with the compound co-treated with dorsomorphin co-treated with 4-(5-benzo(1,3)dioxol-5-yl-4-pyridin-2-yl-1H-imidazol-2-yl)benzamide] results in decreased expression of EFNA5 mRNA (PMID 27188386)
- [NOG protein co-treated with the compound co-treated with dorsomorphin co-treated with 4-(5-benzo(1,3)dioxol-5-yl-4-pyridin-2-yl-1H-imidazol-2-yl)benzamide] results in decreased expression of EFR3B mRNA (PMID 27188386)
- [NOG protein co-treated with the compound co-treated with dorsomorphin co-treated with 4-(5-benzo(1,3)dioxol-5-yl-4-pyridin-2-yl-1H-imidazol-2-yl)benzamide] results in decreased expression of EFS mRNA (PMID 27188386)
- [NOG protein co-treated with the compound co-treated with dorsomorphin co-treated with 4-(5-benzo(1,3)dioxol-5-yl-4-pyridin-2-yl-1H-imidazol-2-yl)benzamide] results in increased expression of EGF mRNA (PMID 27188386)
- [NOG protein co-treated with the compound co-treated with dorsomorphin co-treated with 4-(5-benzo(1,3)dioxol-5-yl-4-pyridin-2-yl-1H-imidazol-2-yl)benzamide] results in decreased expression of EGFL7 mRNA (PMID 27188386)
- [NOG protein co-treated with the compound co-treated with dorsomorphin co-treated with 4-(5-benzo(1,3)dioxol-5-yl-4-pyridin-2-yl-1H-imidazol-2-yl)benzamide] results in increased expression of EGFR mRNA (PMID 27188386)
- [NOG protein co-treated with the compound co-treated with dorsomorphin co-treated with 4-(5-benzo(1,3)dioxol-5-yl-4-pyridin-2-yl-1H-imidazol-2-yl)benzamide] results in decreased expression of EGR3 mRNA (PMID 27188386)
- [NOG protein co-treated with the compound co-treated with dorsomorphin co-treated with 4-(5-benzo(1,3)dioxol-5-yl-4-pyridin-2-yl-1H-imidazol-2-yl)benzamide] results in increased expression of EHD1 mRNA (PMID 27188386)
- [NOG protein co-treated with the compound co-treated with dorsomorphin co-treated with 4-(5-benzo(1,3)dioxol-5-yl-4-pyridin-2-yl-1H-imidazol-2-yl)benzamide] results in increased expression of EHD4 mRNA (PMID 27188386)
- [NOG protein co-treated with the compound co-treated with dorsomorphin co-treated with 4-(5-benzo(1,3)dioxol-5-yl-4-pyridin-2-yl-1H-imidazol-2-yl)benzamide] results in decreased expression of EHMT2 mRNA (PMID 27188386)
- [NOG protein co-treated with the compound co-treated with dorsomorphin co-treated with 4-(5-benzo(1,3)dioxol-5-yl-4-pyridin-2-yl-1H-imidazol-2-yl)benzamide] results in decreased expression of EID2B mRNA (PMID 27188386)
- [NOG protein co-treated with the compound co-treated with dorsomorphin co-treated with 4-(5-benzo(1,3)dioxol-5-yl-4-pyridin-2-yl-1H-imidazol-2-yl)benzamide] results in increased expression of EIF1 mRNA (PMID 27188386)
- [NOG protein co-treated with the compound co-treated with dorsomorphin co-treated with 4-(5-benzo(1,3)dioxol-5-yl-4-pyridin-2-yl-1H-imidazol-2-yl)benzamide] results in decreased expression of EIF3J-DT mRNA (PMID 27188386)
- [NOG protein co-treated with the compound co-treated with dorsomorphin co-treated with 4-(5-benzo(1,3)dioxol-5-yl-4-pyridin-2-yl-1H-imidazol-2-yl)benzamide] results in decreased expression of EIF4B mRNA (PMID 27188386)
- [NOG protein co-treated with the compound co-treated with dorsomorphin co-treated with 4-(5-benzo(1,3)dioxol-5-yl-4-pyridin-2-yl-1H-imidazol-2-yl)benzamide] results in decreased expression of EIF4E3 mRNA (PMID 27188386)
- [NOG protein co-treated with the compound co-treated with dorsomorphin co-treated with 4-(5-benzo(1,3)dioxol-5-yl-4-pyridin-2-yl-1H-imidazol-2-yl)benzamide] results in decreased expression of EIF5A2 mRNA (PMID 27188386)
- [NOG protein co-treated with the compound co-treated with dorsomorphin co-treated with 4-(5-benzo(1,3)dioxol-5-yl-4-pyridin-2-yl-1H-imidazol-2-yl)benzamide] results in decreased expression of ELAPOR2 mRNA (PMID 27188386)
- [NOG protein co-treated with the compound co-treated with dorsomorphin co-treated with 4-(5-benzo(1,3)dioxol-5-yl-4-pyridin-2-yl-1H-imidazol-2-yl)benzamide] results in increased expression of ELF1 mRNA (PMID 27188386)
- [NOG protein co-treated with the compound co-treated with dorsomorphin co-treated with 4-(5-benzo(1,3)dioxol-5-yl-4-pyridin-2-yl-1H-imidazol-2-yl)benzamide] results in increased expression of ELF3 mRNA (PMID 27188386)
- [NOG protein co-treated with the compound co-treated with dorsomorphin co-treated with 4-(5-benzo(1,3)dioxol-5-yl-4-pyridin-2-yl-1H-imidazol-2-yl)benzamide] results in increased expression of ELF4 mRNA (PMID 27188386)
- [NOG protein co-treated with the compound co-treated with dorsomorphin co-treated with 4-(5-benzo(1,3)dioxol-5-yl-4-pyridin-2-yl-1H-imidazol-2-yl)benzamide] results in increased expression of ELF5 mRNA (PMID 27188386)
- [NOG protein co-treated with the compound co-treated with dorsomorphin co-treated with 4-(5-benzo(1,3)dioxol-5-yl-4-pyridin-2-yl-1H-imidazol-2-yl)benzamide] results in decreased expression of ELFN2 mRNA (PMID 27188386)
- [NOG protein co-treated with the compound co-treated with dorsomorphin co-treated with 4-(5-benzo(1,3)dioxol-5-yl-4-pyridin-2-yl-1H-imidazol-2-yl)benzamide] results in increased expression of ELK3 mRNA (PMID 27188386)
- [NOG protein co-treated with the compound co-treated with dorsomorphin co-treated with 4-(5-benzo(1,3)dioxol-5-yl-4-pyridin-2-yl-1H-imidazol-2-yl)benzamide] results in decreased expression of ELK4 mRNA (PMID 27188386)
- [NOG protein co-treated with the compound co-treated with dorsomorphin co-treated with 4-(5-benzo(1,3)dioxol-5-yl-4-pyridin-2-yl-1H-imidazol-2-yl)benzamide] results in increased expression of ELL2 mRNA (PMID 27188386)
- [NOG protein co-treated with the compound co-treated with dorsomorphin co-treated with 4-(5-benzo(1,3)dioxol-5-yl-4-pyridin-2-yl-1H-imidazol-2-yl)benzamide] results in increased expression of ELMO1 mRNA (PMID 27188386)
- [NOG protein co-treated with the compound co-treated with dorsomorphin co-treated with 4-(5-benzo(1,3)dioxol-5-yl-4-pyridin-2-yl-1H-imidazol-2-yl)benzamide] results in increased expression of ELMOD2 mRNA (PMID 27188386)
- [NOG protein co-treated with the compound co-treated with dorsomorphin co-treated with 4-(5-benzo(1,3)dioxol-5-yl-4-pyridin-2-yl-1H-imidazol-2-yl)benzamide] results in increased expression of ELOC mRNA (PMID 27188386)
- [NOG protein co-treated with the compound co-treated with dorsomorphin co-treated with 4-(5-benzo(1,3)dioxol-5-yl-4-pyridin-2-yl-1H-imidazol-2-yl)benzamide] results in increased expression of ELOVL1 mRNA (PMID 27188386)
- [NOG protein co-treated with the compound co-treated with dorsomorphin co-treated with 4-(5-benzo(1,3)dioxol-5-yl-4-pyridin-2-yl-1H-imidazol-2-yl)benzamide] results in decreased expression of ELOVL2 mRNA (PMID 27188386)
- [NOG protein co-treated with the compound co-treated with dorsomorphin co-treated with 4-(5-benzo(1,3)dioxol-5-yl-4-pyridin-2-yl-1H-imidazol-2-yl)benzamide] results in decreased expression of ELOVL5 mRNA (PMID 27188386)
- [NOG protein co-treated with the compound co-treated with dorsomorphin co-treated with 4-(5-benzo(1,3)dioxol-5-yl-4-pyridin-2-yl-1H-imidazol-2-yl)benzamide] results in increased expression of ELOVL7 mRNA (PMID 27188386)
- [NOG protein co-treated with the compound co-treated with dorsomorphin co-treated with 4-(5-benzo(1,3)dioxol-5-yl-4-pyridin-2-yl-1H-imidazol-2-yl)benzamide] results in decreased expression of ELP4 mRNA (PMID 27188386)
- [NOG protein co-treated with the compound co-treated with dorsomorphin co-treated with 4-(5-benzo(1,3)dioxol-5-yl-4-pyridin-2-yl-1H-imidazol-2-yl)benzamide] results in increased expression of EME2 mRNA (PMID 27188386)
- [NOG protein co-treated with the compound co-treated with dorsomorphin co-treated with 4-(5-benzo(1,3)dioxol-5-yl-4-pyridin-2-yl-1H-imidazol-2-yl)benzamide] results in increased expression of EMILIN2 mRNA (PMID 27188386)
- [NOG protein co-treated with the compound co-treated with dorsomorphin co-treated with 4-(5-benzo(1,3)dioxol-5-yl-4-pyridin-2-yl-1H-imidazol-2-yl)benzamide] results in decreased expression of EMILIN3 mRNA (PMID 27188386)
- [NOG protein co-treated with the compound co-treated with dorsomorphin co-treated with 4-(5-benzo(1,3)dioxol-5-yl-4-pyridin-2-yl-1H-imidazol-2-yl)benzamide] results in decreased expression of EML4 mRNA (PMID 27188386)
- [NOG protein co-treated with the compound co-treated with dorsomorphin co-treated with 4-(5-benzo(1,3)dioxol-5-yl-4-pyridin-2-yl-1H-imidazol-2-yl)benzamide] results in increased expression of EMP1 mRNA (PMID 27188386)
- [NOG protein co-treated with the compound co-treated with dorsomorphin co-treated with 4-(5-benzo(1,3)dioxol-5-yl-4-pyridin-2-yl-1H-imidazol-2-yl)benzamide] results in decreased expression of EMP2 mRNA (PMID 27188386)
- [NOG protein co-treated with the compound co-treated with dorsomorphin co-treated with 4-(5-benzo(1,3)dioxol-5-yl-4-pyridin-2-yl-1H-imidazol-2-yl)benzamide] results in decreased expression of EMSY mRNA (PMID 27188386)
- [NOG protein co-treated with the compound co-treated with dorsomorphin co-treated with 4-(5-benzo(1,3)dioxol-5-yl-4-pyridin-2-yl-1H-imidazol-2-yl)benzamide] results in decreased expression of EMX2 mRNA (PMID 27188386)
- [NOG protein co-treated with the compound co-treated with dorsomorphin co-treated with 4-(5-benzo(1,3)dioxol-5-yl-4-pyridin-2-yl-1H-imidazol-2-yl)benzamide] results in decreased expression of EMX2OS mRNA (PMID 27188386)
- [NOG protein co-treated with the compound co-treated with dorsomorphin co-treated with 4-(5-benzo(1,3)dioxol-5-yl-4-pyridin-2-yl-1H-imidazol-2-yl)benzamide] results in decreased expression of ENAH mRNA (PMID 27188386)
- [NOG protein co-treated with the compound co-treated with dorsomorphin co-treated with 4-(5-benzo(1,3)dioxol-5-yl-4-pyridin-2-yl-1H-imidazol-2-yl)benzamide] results in decreased expression of ENC1 mRNA (PMID 27188386)
- [NOG protein co-treated with the compound co-treated with dorsomorphin co-treated with 4-(5-benzo(1,3)dioxol-5-yl-4-pyridin-2-yl-1H-imidazol-2-yl)benzamide] results in increased expression of ENDOD1 mRNA (PMID 27188386)
- [NOG protein co-treated with the compound co-treated with dorsomorphin co-treated with 4-(5-benzo(1,3)dioxol-5-yl-4-pyridin-2-yl-1H-imidazol-2-yl)benzamide] results in decreased expression of ENHO mRNA (PMID 27188386)
- [NOG protein co-treated with the compound co-treated with dorsomorphin co-treated with 4-(5-benzo(1,3)dioxol-5-yl-4-pyridin-2-yl-1H-imidazol-2-yl)benzamide] results in decreased expression of ENO2 mRNA (PMID 27188386)
- [NOG protein co-treated with the compound co-treated with dorsomorphin co-treated with 4-(5-benzo(1,3)dioxol-5-yl-4-pyridin-2-yl-1H-imidazol-2-yl)benzamide] results in decreased expression of ENO3 mRNA (PMID 27188386)
- [NOG protein co-treated with the compound co-treated with dorsomorphin co-treated with 4-(5-benzo(1,3)dioxol-5-yl-4-pyridin-2-yl-1H-imidazol-2-yl)benzamide] results in increased expression of ENOX1 mRNA (PMID 27188386)
- [NOG protein co-treated with the compound co-treated with dorsomorphin co-treated with 4-(5-benzo(1,3)dioxol-5-yl-4-pyridin-2-yl-1H-imidazol-2-yl)benzamide] results in increased expression of ENPEP mRNA (PMID 27188386)
- [NOG protein co-treated with the compound co-treated with dorsomorphin co-treated with 4-(5-benzo(1,3)dioxol-5-yl-4-pyridin-2-yl-1H-imidazol-2-yl)benzamide] results in decreased expression of ENPP4 mRNA (PMID 27188386)
- [NOG protein co-treated with the compound co-treated with dorsomorphin co-treated with 4-(5-benzo(1,3)dioxol-5-yl-4-pyridin-2-yl-1H-imidazol-2-yl)benzamide] results in decreased expression of ENPP5 mRNA (PMID 27188386)
- [NOG protein co-treated with the compound co-treated with dorsomorphin co-treated with 4-(5-benzo(1,3)dioxol-5-yl-4-pyridin-2-yl-1H-imidazol-2-yl)benzamide] results in increased expression of ENSA mRNA (PMID 27188386)
- [NOG protein co-treated with the compound co-treated with dorsomorphin co-treated with 4-(5-benzo(1,3)dioxol-5-yl-4-pyridin-2-yl-1H-imidazol-2-yl)benzamide] results in increased expression of ENTREP1 mRNA (PMID 27188386)
- [NOG protein co-treated with the compound co-treated with dorsomorphin co-treated with 4-(5-benzo(1,3)dioxol-5-yl-4-pyridin-2-yl-1H-imidazol-2-yl)benzamide] results in increased expression of EOGT mRNA (PMID 27188386)
- [NOG protein co-treated with the compound co-treated with dorsomorphin co-treated with 4-(5-benzo(1,3)dioxol-5-yl-4-pyridin-2-yl-1H-imidazol-2-yl)benzamide] results in increased expression of EOMES mRNA (PMID 27188386)
- [NOG protein co-treated with the compound co-treated with dorsomorphin co-treated with 4-(5-benzo(1,3)dioxol-5-yl-4-pyridin-2-yl-1H-imidazol-2-yl)benzamide] results in increased expression of EPAS1 mRNA (PMID 27188386)
- [NOG protein co-treated with the compound co-treated with dorsomorphin co-treated with 4-(5-benzo(1,3)dioxol-5-yl-4-pyridin-2-yl-1H-imidazol-2-yl)benzamide] results in decreased expression of EPB41L1 mRNA (PMID 27188386)
- [NOG protein co-treated with the compound co-treated with dorsomorphin co-treated with 4-(5-benzo(1,3)dioxol-5-yl-4-pyridin-2-yl-1H-imidazol-2-yl)benzamide] results in increased expression of EPB41L3 mRNA (PMID 27188386)
- [NOG protein co-treated with the compound co-treated with dorsomorphin co-treated with 4-(5-benzo(1,3)dioxol-5-yl-4-pyridin-2-yl-1H-imidazol-2-yl)benzamide] results in decreased expression of EPB41L5 mRNA (PMID 27188386)
- [NOG protein co-treated with the compound co-treated with dorsomorphin co-treated with 4-(5-benzo(1,3)dioxol-5-yl-4-pyridin-2-yl-1H-imidazol-2-yl)benzamide] results in increased expression of EPB41L5 mRNA (PMID 27188386)
- [NOG protein co-treated with the compound co-treated with dorsomorphin co-treated with 4-(5-benzo(1,3)dioxol-5-yl-4-pyridin-2-yl-1H-imidazol-2-yl)benzamide] results in increased expression of EPCAM mRNA (PMID 27188386)
- [NOG protein co-treated with the compound co-treated with dorsomorphin co-treated with 4-(5-benzo(1,3)dioxol-5-yl-4-pyridin-2-yl-1H-imidazol-2-yl)benzamide] results in increased expression of EPDR1 mRNA (PMID 27188386)
- [NOG protein co-treated with the compound co-treated with dorsomorphin co-treated with 4-(5-benzo(1,3)dioxol-5-yl-4-pyridin-2-yl-1H-imidazol-2-yl)benzamide] results in increased expression of EPHA2 mRNA (PMID 27188386)
- [NOG protein co-treated with the compound co-treated with dorsomorphin co-treated with 4-(5-benzo(1,3)dioxol-5-yl-4-pyridin-2-yl-1H-imidazol-2-yl)benzamide] results in increased expression of EPHA3 mRNA (PMID 27188386)
- [NOG protein co-treated with the compound co-treated with dorsomorphin co-treated with 4-(5-benzo(1,3)dioxol-5-yl-4-pyridin-2-yl-1H-imidazol-2-yl)benzamide] results in decreased expression of EPHA4 mRNA (PMID 27188386)
- [NOG protein co-treated with the compound co-treated with dorsomorphin co-treated with 4-(5-benzo(1,3)dioxol-5-yl-4-pyridin-2-yl-1H-imidazol-2-yl)benzamide] results in decreased expression of EPHB1 mRNA (PMID 27188386)
- [NOG protein co-treated with the compound co-treated with dorsomorphin co-treated with 4-(5-benzo(1,3)dioxol-5-yl-4-pyridin-2-yl-1H-imidazol-2-yl)benzamide] results in decreased expression of EPHB2 mRNA (PMID 27188386)
- [NOG protein co-treated with the compound co-treated with dorsomorphin co-treated with 4-(5-benzo(1,3)dioxol-5-yl-4-pyridin-2-yl-1H-imidazol-2-yl)benzamide] results in increased expression of EPHX1 mRNA (PMID 27188386)
- [NOG protein co-treated with the compound co-treated with dorsomorphin co-treated with 4-(5-benzo(1,3)dioxol-5-yl-4-pyridin-2-yl-1H-imidazol-2-yl)benzamide] results in decreased expression of EPHX2 mRNA (PMID 27188386)
- [NOG protein co-treated with the compound co-treated with dorsomorphin co-treated with 4-(5-benzo(1,3)dioxol-5-yl-4-pyridin-2-yl-1H-imidazol-2-yl)benzamide] results in decreased expression of EPHX3 mRNA (PMID 27188386)
- [NOG protein co-treated with the compound co-treated with dorsomorphin co-treated with 4-(5-benzo(1,3)dioxol-5-yl-4-pyridin-2-yl-1H-imidazol-2-yl)benzamide] results in increased expression of EPN3 mRNA (PMID 27188386)
- [NOG protein co-treated with the compound co-treated with dorsomorphin co-treated with 4-(5-benzo(1,3)dioxol-5-yl-4-pyridin-2-yl-1H-imidazol-2-yl)benzamide] results in increased expression of EPS8L2 mRNA (PMID 27188386)
- [NOG protein co-treated with the compound co-treated with dorsomorphin co-treated with 4-(5-benzo(1,3)dioxol-5-yl-4-pyridin-2-yl-1H-imidazol-2-yl)benzamide] results in increased expression of EPSTI1 mRNA (PMID 27188386)
- [NOG protein co-treated with the compound co-treated with dorsomorphin co-treated with 4-(5-benzo(1,3)dioxol-5-yl-4-pyridin-2-yl-1H-imidazol-2-yl)benzamide] results in decreased expression of ERAP1 mRNA (PMID 27188386)
- [NOG protein co-treated with the compound co-treated with dorsomorphin co-treated with 4-(5-benzo(1,3)dioxol-5-yl-4-pyridin-2-yl-1H-imidazol-2-yl)benzamide] results in decreased expression of ERBB2 mRNA (PMID 27188386)
- [NOG protein co-treated with the compound co-treated with dorsomorphin co-treated with 4-(5-benzo(1,3)dioxol-5-yl-4-pyridin-2-yl-1H-imidazol-2-yl)benzamide] results in decreased expression of ERICH1 mRNA (PMID 27188386)
- [NOG protein co-treated with the compound co-treated with dorsomorphin co-treated with 4-(5-benzo(1,3)dioxol-5-yl-4-pyridin-2-yl-1H-imidazol-2-yl)benzamide] results in increased expression of ERICH5 mRNA (PMID 27188386)
- [NOG protein co-treated with the compound co-treated with dorsomorphin co-treated with 4-(5-benzo(1,3)dioxol-5-yl-4-pyridin-2-yl-1H-imidazol-2-yl)benzamide] results in decreased expression of ERLEC1P1 mRNA (PMID 27188386)
- [NOG protein co-treated with the compound co-treated with dorsomorphin co-treated with 4-(5-benzo(1,3)dioxol-5-yl-4-pyridin-2-yl-1H-imidazol-2-yl)benzamide] results in decreased expression of ERO1B mRNA (PMID 27188386)
- [NOG protein co-treated with the compound co-treated with dorsomorphin co-treated with 4-(5-benzo(1,3)dioxol-5-yl-4-pyridin-2-yl-1H-imidazol-2-yl)benzamide] results in increased expression of ERP27 mRNA (PMID 27188386)
- [NOG protein co-treated with the compound co-treated with dorsomorphin co-treated with 4-(5-benzo(1,3)dioxol-5-yl-4-pyridin-2-yl-1H-imidazol-2-yl)benzamide] results in increased expression of ERVMER61-1 mRNA (PMID 27188386)

Compound: Phenylmercuric Acetate (MeSH D010662)
